# DNM2-KDR complex

Organism: Homo sapiens
Source: CORUM
Cell line: HUVECs
Purification: anti bait coimmunoprecipitation; colocalization
Reference: PMID 16049137

Dynamin-2, a signal transducing GTPase involved in receptor endocytosis, colocalizes with KDR irrespective of VEGF response and regulates KDR expression and function.

Subunits (2):
- KDR (kinase insert domain receptor): Vascular endothelial growth factor receptor 2
- DNM2 (dynamin 2): Dynamin-2

Functions: vascular endothelial growth factor signaling pathway; regulation of angiogenesis; vascular endothelial growth factor receptor signaling pathway
